Automatic matches of the figure's words to Homo sapiens gene names (unchecked): SLC2A4, PRKAG1, WDTC1, PPARGC1A, PRKAB1, PRKAB2, PRKAA2, PRKAG2, PRKAG3, PRKAA1

Caption: SMI suppressed Ang II–induced cardiomyocyte hypertrophy and apoptosis through the activation of the AMPK signaling pathway via energy-dependent mechanisms.
Paper: Shengmai Injection Suppresses Angiotensin II-Induced Cardiomyocyte Hypertrophy and Apoptosis via Activation of the AMPK Signaling Pathway Through Energy-Dependent Mechanisms. Yiping Li, et al. Front Pharmacol. 2019;10:1095. PMC6764192, F8
Pathway figure: SMI suppressed Ang II–induced cardiomyocyte hypertrophy and apoptosis through the activation of the AMPK signaling pathway via energy-dependent mechanisms
